ERCC2: innate immunity interactions
Curated in InnateDB. Organism: Homo sapiens.

ERCC2 physically interacts with SQSTM1 (physical interaction). anti tag coimmunoprecipitation, PMID 8652557